Organism: Homo sapiens

Complexes listed under this subunit:
- [this subunit] x2 [PDB; PDB:7xtl]

Subunit: MGAT4A